MNXR154375: Acyl carrier protein phosphodiesterase

Reaction: Acyl carrier protein (MNXM1092032) + H2O (WATER) = Apoprotein [acyl carrier protein] (MNXM2214) + (R)-4'-phosphopantetheine (MNXM373)
Not balanced or not checked.

The same reaction in each source database:
- BiGG ACPSc (Acyl carrier protein phosphodiesterase): Apoprotein [acyl carrier protein] + H+ + Pantetheine 4'-phosphate = H2O H2O + Acyl carrier protein
